Organism: Homo sapiens
Source: GPCRdb, subfamily

Members (4):
1. AVPR1A, AVPR1B, AVPR2, OXTR

Category: Vasopressin and oxytocin receptors